Phosphatidylglycerol (1-(9Z,12Z)-octadecadienoyl,2-hexadecanoyl, 18:2(9Z,12Z)/16:0) (cpd30491) in ModelSEED biochemistry

Formed in:
- 4 NADPH + O2 + Oxidizedferredoxin + Phosphatidylglycerol (1-(9Z)-octadecenoyl,2-hexadecanoyl, 18:1(9Z)/16:0) <=> 2 H2O + 4 NADP + Reducedferredoxin + Phosphatidylglycerol (1-(9Z,12Z)-octadecadienoyl,2-hexadecanoyl, 18:2(9Z,12Z)/16:0) (rxn35182)
Consumed in:
- 4 NADPH + O2 + Oxidizedferredoxin + Phosphatidylglycerol (1-(9Z,12Z)-octadecadienoyl,2-hexadecanoyl, 18:2(9Z,12Z)/16:0) <=> 2 H2O + 4 NADP + Reducedferredoxin + Phosphatidylglycerol (1-(9Z,12Z)-octadecadienoyl,2-(3E)-hexadecenoyl, 18:2(9Z,12Z)/16:1(3E)) (rxn35171)
- 4 NADPH + O2 + Oxidizedferredoxin + Phosphatidylglycerol (1-(9Z,12Z)-octadecadienoyl,2-hexadecanoyl, 18:2(9Z,12Z)/16:0) <=> 2 H2O + 4 NADP + Reducedferredoxin + Phosphatidylglycerol (1-(9Z,12Z,15Z)-octadecatrienoyl,2-hexadecanoyl, 18:3(9Z,12Z,15Z)/16:0) (rxn35181)